A KEGG ortholog group

Functional classification
* KEGG Orthology (KO) > Brite Hierarchies > Protein families: signaling and cellular processes > Transporters
* Transporters > ABC transporters, prokaryotic type > ABC-2 type and other transporters > Putative ABC transporter

Name of this ortholog: putative ABC transport system ATP-binding protein
KEGG ortholog K02003
Symbol: ABC.CD.A

Genes in model organisms
* Escherichia coli K-12 MG1655: ybbA
* Bacillus subtilis subsp. subtilis 168: yclH, yvcR
* Mycobacterium tuberculosis H37Rv: Rv0073, Rv0986, glnQ
* Pseudomonas aeruginosa PAO1: PA0073, PA2857, PA4064, PA4594
* Synechocystis sp. PCC 6803: slr0544

Cross-references
* COG: COG1136 COG4181
* TC: 3.A.1
